Glycine cleavage system
Type: complex
Organism: Homo sapiens
Identifier: SIGNOR-C437
Members: DLD, GLDC, GCSH, AMT

Curated causal relations that act on it:
- AMT (Aminomethyltransferase, mitochondrial) is a component of Glycine cleavage system (complex).
  Evidence (PMID 16051266; Homo sapiens): The glycine cleavage system is a mitochondrial multienzyme system composed of four proteins termed P, H, T and L-protein, and catalyzes the reversible oxidation of glycine yielding carbon dioxide, ammonia, 5,10-methylenetetrahydrofolate (5,10-CH2-H4folate), and reduced pyridine nucleotide.
- DLD (Dihydrolipoyl dehydrogenase, mitochondrial) is a component of Glycine cleavage system (complex).
  Evidence (PMID 16051266; Homo sapiens): The glycine cleavage system is a mitochondrial multienzyme system composed of four proteins termed P, H, T and L-protein, and catalyzes the reversible oxidation of glycine yielding carbon dioxide, ammonia, 5,10-methylenetetrahydrofolate (5,10-CH2-H4folate), and reduced pyridine nucleotide.
- GCSH (Glycine cleavage system H protein, mitochondrial) is a component of Glycine cleavage system (complex).
  Evidence (PMID 16051266; Homo sapiens): The glycine cleavage system is a mitochondrial multienzyme system composed of four proteins termed P, H, T and L-protein, and catalyzes the reversible oxidation of glycine yielding carbon dioxide, ammonia, 5,10-methylenetetrahydrofolate (5,10-CH2-H4folate), and reduced pyridine nucleotide.
- GLDC (Glycine dehydrogenase (decarboxylating), mitochondrial) is a component of Glycine cleavage system (complex).
  Evidence (PMID 16051266; Homo sapiens): The glycine cleavage system is a mitochondrial multienzyme system composed of four proteins termed P, H, T and L-protein, and catalyzes the reversible oxidation of glycine yielding carbon dioxide, ammonia, 5,10-methylenetetrahydrofolate (5,10-CH2-H4folate), and reduced pyridine nucleotide.